MYC: innate immunity interactions
Curated in InnateDB. Organism: Homo sapiens.

- MYC physically associates with BAG1 promoter (physical association). chromatin immunoprecipitation assay, epithelial cell, large cell lung cancer cell line, PMID 21986497
- MYC physically associates with BAG2 promoter (physical association; BAG2 DNA). chromatin immunoprecipitation assay, epithelial cell, embryonic kidney cell line, PMID 22146591